Curated chemical-gene interactions, Comparative Toxicogenomics Database
Organism: Colossoma macropomum

The compound results in decreased activity of protein:
- ACHE (PMID 20872688)

Compound: Carbaryl (MeSH D012721)
